Relations of Homo sapiens LINC01215 in Comparative Toxicogenomics Database, through Pathway Commons

LINC01215 is affected by S-(1,2-dichlorovinyl)-L-cysteine [PMID 35811015]; lipopolysaccharide [PMID 35811015]; nickel atom [PMID 25583101]; sodium arsenite [PMID 29301061, 34032870].